galanin(1-11)
Type: peptide

Targets:
GAL1 receptor [GALR1] (agonist; pIC50 9.0; human; PMID 11481429)
GAL2 receptor [Galr2] (agonist; pIC50 8.8; rat; PMID 11481429)